2-Propanamine (cpd04129) in ModelSEED biochemistry

formula C3H10N, charge 1, mass 60.0; SMILES CC(C)[NH3+]; InChIKey JJWLVOIRVHMVIS-UHFFFAOYSA-O

Synonyms: 2-Aminopropane; Isopropylamine; Monoisopropylamine; isopropylamine; propan-2-aminium

KEGG C06748; MetaCyc ISOPROPYLAMINE; ChEBI 57492

Formed in:
- H2O + H+ + N-Isopropylammelide <=> Cyanuric acid + 2-Propanamine (rxn03846, EC 3.5.4.42, 3.5.99.4)
- H2O + H+ + Hydroxyatrazine => 2,4-Dihydroxy-6-(N'-ethyl)amino-1,3,5-triazine + 2-Propanamine (rxn25244)
Consumed in:
- ATP + L-Glutamate + 2-Propanamine <=> ADP + Phosphate + H+ + GIPA (rxn25245)